Regulon: HexR regulon
Organism: Polaromonas naphthalenivorans CJ2
Source: RegPrecise 3
Regulator type: Transcription factor
Regulation mode: repressor (activator)
Size: 5 genes in 3 operons
Method: comparative genomics reconstruction; positions are relative to the first gene's start codon
Biological process: Central carbohydrate metabolism
Effector: 2-keto-3-deoxy-6-phosphogluconate
Regulator family: RpiR
Regulator locus tag: Pnap_0652
Regulog: HexR - Comamonadaceae

Regulated operons:
Operon zwf-hexR
  Site: ATGAAACTTTATTACCT at 13 (score 4.9)
  zwf (Pnap_0653): Glucose-6-phosphate 1-dehydrogenase (EC 1.1.1.49)
  hexR (Pnap_0652): Central carbohydrate metabolism transcription regulator HexR, RpiR family
Operon edd-eda
  Site: CCGTAATAAAGTTACAT at -54 (score 4.7)
  edd (Pnap_2986): Phosphogluconate dehydratase (EC 4.2.1.12)
  eda (Pnap_2985): 2-dehydro-3-deoxyphosphogluconate aldolase (EC 4.1.2.14)
Operon pykA
  Site: CGGAAACTAAATTACAA at -30 (score 5.5)
  pykA (Pnap_3873): Pyruvate kinase (EC 2.7.1.40)
